One subsystem of Curated model of A. baumannii ATCC 19606 (BioModels MODEL2406250008), a genome-scale metabolic model of Acinetobacter baumannii ATCC 19606 = CIP 70.34 = JCM 6841: 1 reaction and 2 genes.

- Indoleglycerol phosphate + L-Serine -> D-Glyceraldehyde 3-phosphate + L-Tryptophan + H2O in the cytoplasm. L-serine hydro-lyase [adding 1-C-(indol-3-yl)glycerol 3-phosphate (EC 4.2.1.20), encoded by PROKKA_01728 or PROKKA_01723.

Genes: PROKKA_01728, PROKKA_01723

Subsystem: Glycine, serine and threonine metabolism; rn00400 Phenylalanine, tyrosine and tryptophan biosynthesis; rn01100 Metabolic pathways; rn01110 Biosynthesis of secondary metabolites; rn01230 Biosynthesis of amino acids